suberic acid
Danio rerio, Comparative Toxicogenomics Database, MeSH C005738

Effects on cell and tissue processes:
- [Cadmium affects metabolic process] which results in increased abundance of suberic acid, in Intestines (PMID 39288879)
- [[Cadmium co-treated with [Polypropylenes results in increased abundance of Microplastics]] affects metabolic process] which results in increased abundance of suberic acid, in Intestines (PMID 39288879)
